Automatic matches of the figure's words to Homo sapiens gene names (unchecked): TNF, RELB, RELA
Automatic matches of the figure's words to Mus musculus gene names (unchecked): Tnf, Relb, Rela

Caption: NF-κB activation pathways triggered by TNF family signaling. Interaction of TNF family ligand (RANK ligand, CD40 ligand, and lymphotoxin α and β complex) with their respective receptors (RANK, CD40, and LtβR) induces activation of NF-κB pathways. Interaction between the ligand and its receptor induce the binding of TRAF-family proteins to the cytoplasmic domains of TNF receptors. TRAF-family proteins in turn activate downstream serine/threonine kinase cascade. These kinases trigger the degradation of inhibitory proteins that sequester NF-κB in cytosol, thereby leading to the translocation and transcriptional activation of NF-κB members. NF-κB pathways are classified into classical and non-classical pathway. In the non-classical pathway, NF-κB complex consisting of RelB and p52 is activated. NIK is critical for the non-classical NF-κB pathway. TRAF6, a member of the TRAF protein family, was reported to regulate only the classical NF-κB pathway, which causes nuclear translocation of mainly the RelA complex. On the other hand, other TRAF members function in the non-classical NF-κB pathway by binding to the TNF family receptors.
Paper: Regulations of Gene Expression in Medullary Thymic Epithelial Cells Required for Preventing the Onset of Autoimmune Diseases. Taishin Akiyama, et al. Front Immunol. 2013;4:249. PMC3752772, F2
Pathway figure: NFKB activation pathways triggered by TNF family signaling
